Heterotrimeric GTP-binding protein coupled receptor signaling pathway (through G alpha i, adenylate cyclase and cAMP) ( GPCR signaling (G alpha i) ) (part 2 of 13)
Source: INOH, through Pathway Commons. Organism: Homo sapiens.
These relations were computed from reaction records, so a cited paper may support only one of the underlying steps. Where INOH names a whole class, such as kinases, every member is listed, tested or not.

Binary relations derived from the pathway's reactions:
- Found in complexes with one another: ADORA2B, FSHB [PMID 14734786].
- Found in complexes with one another: ADORA2B, GAL [PMID 14734786].
- Found in complexes with one another: ADORA2B, GAST [PMID 14734786].
- Found in complexes with one another: ADORA2B, GCG [PMID 14734786].
- Found in complexes with one another: ADORA2B, GDF10 [PMID 14734786].
- Found in complexes with one another: ADORA2B, GDF11 [PMID 14734786].
- Found in complexes with one another: ADORA2B, GDF2 [PMID 14734786].
- Found in complexes with one another: ADORA2B, GDF3 [PMID 14734786].
- Found in complexes with one another: ADORA2B, GDF5 [PMID 14734786].
- Found in complexes with one another: ADORA2B, GDF6 [PMID 14734786].
- Found in complexes with one another: ADORA2B, GDF7 [PMID 14734786].
- Found in complexes with one another: ADORA2B, GDF9 [PMID 14734786].
- Found in complexes with one another: ADORA2B, GDNF [PMID 14734786].
- Found in complexes with one another: ADORA2B, GH1 [PMID 14734786].
- Found in complexes with one another: ADORA2B, GHRH [PMID 14734786].
- Found in complexes with one another: ADORA2B, GIP [PMID 14734786].
- Found in complexes with one another: ADORA2B, GNRH1 [PMID 14734786].
- Found in complexes with one another: ADORA2B, GRP [PMID 14734786].
- Found in complexes with one another: ADORA2B, HBEGF [PMID 14734786].
- Found in complexes with one another: ADORA2B, HGF [PMID 14734786].
- Found in complexes with one another: ADORA2B, IFNA1 [PMID 14734786].
- Found in complexes with one another: ADORA2B, IFNA10 [PMID 14734786].
- Found in complexes with one another: ADORA2B, IFNA13 [PMID 14734786].
- Found in complexes with one another: ADORA2B, IFNA14 [PMID 14734786].
- Found in complexes with one another: ADORA2B, IFNA16 [PMID 14734786].
- Found in complexes with one another: ADORA2B, IFNA17 [PMID 14734786].
- Found in complexes with one another: ADORA2B, IFNA2 [PMID 14734786].
- Found in complexes with one another: ADORA2B, IFNA21 [PMID 14734786].
- Found in complexes with one another: ADORA2B, IFNA4 [PMID 14734786].
- Found in complexes with one another: ADORA2B, IFNA5 [PMID 14734786].
- Found in complexes with one another: ADORA2B, IFNA6 [PMID 14734786].
- Found in complexes with one another: ADORA2B, IFNA7 [PMID 14734786].
- Found in complexes with one another: ADORA2B, IFNA8 [PMID 14734786].
- Found in complexes with one another: ADORA2B, IFNB1 [PMID 14734786].
- Found in complexes with one another: ADORA2B, IFNG [PMID 14734786].
- Found in complexes with one another: ADORA2B, IFNW1 [PMID 14734786].
- Found in complexes with one another: ADORA2B, IGF1 [PMID 14734786].
- Found in complexes with one another: ADORA2B, IGF2 [PMID 14734786].
- Found in complexes with one another: ADORA2B, IHH [PMID 14734786].
- Found in complexes with one another: ADORA2B, IL10 [PMID 14734786].
- Found in complexes with one another: ADORA2B, IL11 [PMID 14734786].
- Found in complexes with one another: ADORA2B, IL12A [PMID 14734786].
- Found in complexes with one another: ADORA2B, IL12B [PMID 14734786].
- Found in complexes with one another: ADORA2B, IL13 [PMID 14734786].
- Found in complexes with one another: ADORA2B, IL15 [PMID 14734786].
- Found in complexes with one another: ADORA2B, IL16 [PMID 14734786].
- Found in complexes with one another: ADORA2B, IL17A [PMID 14734786].
- Found in complexes with one another: ADORA2B, IL18 [PMID 14734786].
- Found in complexes with one another: ADORA2B, IL1A [PMID 14734786].
- Found in complexes with one another: ADORA2B, IL1B [PMID 14734786].
- Found in complexes with one another: ADORA2B, IL3 [PMID 14734786].
- Found in complexes with one another: ADORA2B, IL4 [PMID 14734786].
- Found in complexes with one another: ADORA2B, IL5 [PMID 14734786].
- Found in complexes with one another: ADORA2B, IL6 [PMID 14734786].
- Found in complexes with one another: ADORA2B, IL7 [PMID 14734786].
- Found in complexes with one another: ADORA2B, IL9 [PMID 14734786].
- Found in complexes with one another: ADORA2B, INHA [PMID 14734786].
- Found in complexes with one another: ADORA2B, INHBA [PMID 14734786].
- Found in complexes with one another: ADORA2B, INHBB [PMID 14734786].
- Found in complexes with one another: ADORA2B, INHBC [PMID 14734786].
- Found in complexes with one another: ADORA2B, INHBE [PMID 14734786].
- Found in complexes with one another: ADORA2B, INS [PMID 14734786].
- Found in complexes with one another: ADORA2B, JAG1 [PMID 14734786].
- Found in complexes with one another: ADORA2B, JAG2 [PMID 14734786].
- Found in complexes with one another: ADORA2B, KITLG [PMID 14734786].
- Found in complexes with one another: ADORA2B, KNG1 [PMID 14734786].
- Found in complexes with one another: ADORA2B, LEP [PMID 14734786].
- Found in complexes with one another: ADORA2B, LHB [PMID 14734786].
- Found in complexes with one another: ADORA2B, LIF [PMID 14734786].
- Found in complexes with one another: ADORA2B, LTA [PMID 14734786].
- Found in complexes with one another: ADORA2B, MLN [PMID 14734786].
- Found in complexes with one another: ADORA2B, MSTN [PMID 14734786].
- Found in complexes with one another: ADORA2B, NDP [PMID 14734786].
- Found in complexes with one another: ADORA2B, NGF [PMID 14734786].
- Found in complexes with one another: ADORA2B, NODAL [PMID 14734786].
- Found in complexes with one another: ADORA2B, NPPA [PMID 14734786].
- Found in complexes with one another: ADORA2B, NPY [PMID 14734786].
- Found in complexes with one another: ADORA2B, NRG1 [PMID 14734786].
- Found in complexes with one another: ADORA2B, NRG2 [PMID 14734786].
- Found in complexes with one another: ADORA2B, NRG3 [PMID 14734786].
- Found in complexes with one another: ADORA2B, NRG4 [PMID 14734786].
- Found in complexes with one another: ADORA2B, NTF3 [PMID 14734786].
- Found in complexes with one another: ADORA2B, NTF4 [PMID 14734786].
- Found in complexes with one another: ADORA2B, OXT [PMID 14734786].
- Found in complexes with one another: ADORA2B, PDGFA [PMID 14734786].
- Found in complexes with one another: ADORA2B, PDGFB [PMID 14734786].
- Found in complexes with one another: ADORA2B, POMC [PMID 14734786].
- Found in complexes with one another: ADORA2B, PPY [PMID 14734786].
- Found in complexes with one another: ADORA2B, PRL [PMID 14734786].
- Found in complexes with one another: ADORA2B, PRLH [PMID 14734786].
- Found in complexes with one another: ADORA2B, PYY [PMID 14734786].
- Found in complexes with one another: ADORA2B, SCT [PMID 14734786].
- Found in complexes with one another: ADORA2B, SHH [PMID 14734786].
- Found in complexes with one another: ADORA2B, SST [PMID 14734786].
- Found in complexes with one another: ADORA2B, TAC1 [PMID 14734786].
- Found in complexes with one another: ADORA2B, TAC3 [PMID 14734786].
- Found in complexes with one another: ADORA2B, TGFA [PMID 14734786].
- Found in complexes with one another: ADORA2B, TGFB1 [PMID 14734786].
- Found in complexes with one another: ADORA2B, TGFB2 [PMID 14734786].
- Found in complexes with one another: ADORA2B, TGFB3 [PMID 14734786].
- Found in complexes with one another: ADORA2B, THPO [PMID 14734786].
- Found in complexes with one another: ADORA2B, TNF [PMID 14734786].
- Found in complexes with one another: ADORA2B, TNFSF10 [PMID 14734786].
- Found in complexes with one another: ADORA2B, TRH [PMID 14734786].
- Found in complexes with one another: ADORA2B, TSHB [PMID 14734786].
- Found in complexes with one another: ADORA2B, TXLNA [PMID 14734786].
- Found in complexes with one another: ADORA2B, VEGFA [PMID 14734786].
- Found in complexes with one another: ADORA2B, VEGFB [PMID 14734786].
- Found in complexes with one another: ADORA2B, VEGFC [PMID 14734786].
- Found in complexes with one another: ADORA2B, VEGFD [PMID 14734786].
- Found in complexes with one another: ADORA2B, VIP [PMID 14734786].
- Found in complexes with one another: ADORA2B, WNT1 [PMID 14734786].
- Found in complexes with one another: ADORA2B, WNT10A [PMID 14734786].
- Found in complexes with one another: ADORA2B, WNT10B [PMID 14734786].
- Found in complexes with one another: ADORA2B, WNT11 [PMID 14734786].
- Found in complexes with one another: ADORA2B, WNT16 [PMID 14734786].
- Found in complexes with one another: ADORA2B, WNT2 [PMID 14734786].
- Found in complexes with one another: ADORA2B, WNT2B [PMID 14734786].
- Found in complexes with one another: ADORA2B, WNT3 [PMID 14734786].
- Found in complexes with one another: ADORA2B, WNT3A [PMID 14734786].
- Found in complexes with one another: ADORA2B, WNT4 [PMID 14734786].
- Found in complexes with one another: ADORA2B, WNT5A [PMID 14734786].
- Found in complexes with one another: ADORA2B, WNT5B [PMID 14734786].
- Found in complexes with one another: ADORA2B, WNT6 [PMID 14734786].
- Found in complexes with one another: ADORA2B, WNT7A [PMID 14734786].
- Found in complexes with one another: ADORA2B, WNT7B [PMID 14734786].
- Found in complexes with one another: ADORA2B, WNT8A [PMID 14734786].
- Found in complexes with one another: ADORA2B, WNT8B [PMID 14734786].
- Found in complexes with one another: ADORA2B, WNT9A [PMID 14734786].
- Found in complexes with one another: ADORA2B, WNT9B [PMID 14734786].
- Found in complexes with one another: AGTR1, GNAI1, GNB3, GNGT2 [PMID 14734786].
- Found in complexes with one another: AGTR1, GNAI2, GNB5 [PMID 14734786].
- Found in complexes with one another: AGT, AGTR1 [PMID 14734786].
- Found in complexes with one another: AGTR1, AREG [PMID 14734786].
- Found in complexes with one another: AGTR1, AVP [PMID 14734786].
- Found in complexes with one another: AGTR1, BDNF [PMID 14734786].
- Found in complexes with one another: AGTR1, BMP10 [PMID 14734786].
- Found in complexes with one another: AGTR1, BMP15 [PMID 14734786].
- Found in complexes with one another: AGTR1, BMP2 [PMID 14734786].
- Found in complexes with one another: AGTR1, BMP3 [PMID 14734786].
- Found in complexes with one another: AGTR1, BMP4 [PMID 14734786].
- Found in complexes with one another: AGTR1, BMP5 [PMID 14734786].
- Found in complexes with one another: AGTR1, BMP6 [PMID 14734786].
- Found in complexes with one another: AGTR1, BMP7 [PMID 14734786].
- Found in complexes with one another: AGTR1, BMP8B [PMID 14734786].
- Found in complexes with one another: AGTR1, BTC [PMID 14734786].
- Found in complexes with one another: AGTR1, CALCA [PMID 14734786].
- Found in complexes with one another: AGTR1, CALCB [PMID 14734786].
- Found in complexes with one another: AGTR1, CCK [PMID 14734786].
- Found in complexes with one another: AGTR1, CD40LG [PMID 14734786].
- Found in complexes with one another: AGTR1, CD80 [PMID 14734786].
- Found in complexes with one another: AGTR1, CD86 [PMID 14734786].
- Found in complexes with one another: AGTR1, CGA [PMID 14734786].
- Found in complexes with one another: AGTR1, CRH [PMID 14734786].
- Found in complexes with one another: AGTR1, CSF2 [PMID 14734786].
- Found in complexes with one another: AGTR1, CSF3 [PMID 14734786].
- Found in complexes with one another: AGTR1, CXCL8 [PMID 14734786].
- Found in complexes with one another: AGTR1, DBI [PMID 14734786].
- Found in complexes with one another: AGTR1, DHH [PMID 14734786].
- Found in complexes with one another: AGTR1, DLL1 [PMID 14734786].
- Found in complexes with one another: AGTR1, DLL3 [PMID 14734786].
- Found in complexes with one another: AGTR1, DLL4 [PMID 14734786].
- Found in complexes with one another: AGTR1, EDN1 [PMID 14734786].
- Found in complexes with one another: AGTR1, EDN2 [PMID 14734786].
- Found in complexes with one another: AGTR1, EDN3 [PMID 14734786].
- Found in complexes with one another: AGTR1, EGF [PMID 14734786].
- Found in complexes with one another: AGTR1, EPO [PMID 14734786].
- Found in complexes with one another: AGTR1, EREG [PMID 14734786].
- Found in complexes with one another: AGTR1, FASLG [PMID 14734786].
- Found in complexes with one another: AGTR1, FGF1 [PMID 14734786].
- Found in complexes with one another: AGTR1, FGF10 [PMID 14734786].
- Found in complexes with one another: AGTR1, FGF11 [PMID 14734786].
- Found in complexes with one another: AGTR1, FGF13 [PMID 14734786].
- Found in complexes with one another: AGTR1, FGF14 [PMID 14734786].
- Found in complexes with one another: AGTR1, FGF16 [PMID 14734786].
- Found in complexes with one another: AGTR1, FGF17 [PMID 14734786].
- Found in complexes with one another: AGTR1, FGF18 [PMID 14734786].
- Found in complexes with one another: AGTR1, FGF19 [PMID 14734786].
- Found in complexes with one another: AGTR1, FGF2 [PMID 14734786].
- Found in complexes with one another: AGTR1, FGF20 [PMID 14734786].
- Found in complexes with one another: AGTR1, FGF21 [PMID 14734786].
- Found in complexes with one another: AGTR1, FGF22 [PMID 14734786].
- Found in complexes with one another: AGTR1, FGF23 [PMID 14734786].
- Found in complexes with one another: AGTR1, FGF3 [PMID 14734786].
- Found in complexes with one another: AGTR1, FGF4 [PMID 14734786].
- Found in complexes with one another: AGTR1, FGF5 [PMID 14734786].
- Found in complexes with one another: AGTR1, FGF6 [PMID 14734786].
- Found in complexes with one another: AGTR1, FGF7 [PMID 14734786].
- Found in complexes with one another: AGTR1, FGF8 [PMID 14734786].
- Found in complexes with one another: AGTR1, FGF9 [PMID 14734786].
- Found in complexes with one another: AGTR1, FSHB [PMID 14734786].
- Found in complexes with one another: AGTR1, GAL [PMID 14734786].
- Found in complexes with one another: AGTR1, GAST [PMID 14734786].
- Found in complexes with one another: AGTR1, GCG [PMID 14734786].
- Found in complexes with one another: AGTR1, GDF10 [PMID 14734786].
- Found in complexes with one another: AGTR1, GDF11 [PMID 14734786].
- Found in complexes with one another: AGTR1, GDF2 [PMID 14734786].
- Found in complexes with one another: AGTR1, GDF3 [PMID 14734786].
- Found in complexes with one another: AGTR1, GDF5 [PMID 14734786].
- Found in complexes with one another: AGTR1, GDF6 [PMID 14734786].
- Found in complexes with one another: AGTR1, GDF7 [PMID 14734786].
- Found in complexes with one another: AGTR1, GDF9 [PMID 14734786].
- Found in complexes with one another: AGTR1, GDNF [PMID 14734786].
- Found in complexes with one another: AGTR1, GH1 [PMID 14734786].
- Found in complexes with one another: AGTR1, GHRH [PMID 14734786].
- Found in complexes with one another: AGTR1, GIP [PMID 14734786].
- Found in complexes with one another: AGTR1, GNRH1 [PMID 14734786].
- Found in complexes with one another: AGTR1, GRP [PMID 14734786].
- Found in complexes with one another: AGTR1, HBEGF [PMID 14734786].
- Found in complexes with one another: AGTR1, HGF [PMID 14734786].
- Found in complexes with one another: AGTR1, IFNA1 [PMID 14734786].
- Found in complexes with one another: AGTR1, IFNA10 [PMID 14734786].
- Found in complexes with one another: AGTR1, IFNA13 [PMID 14734786].
- Found in complexes with one another: AGTR1, IFNA14 [PMID 14734786].
- Found in complexes with one another: AGTR1, IFNA16 [PMID 14734786].
- Found in complexes with one another: AGTR1, IFNA17 [PMID 14734786].
- Found in complexes with one another: AGTR1, IFNA2 [PMID 14734786].
- Found in complexes with one another: AGTR1, IFNA21 [PMID 14734786].
- Found in complexes with one another: AGTR1, IFNA4 [PMID 14734786].
- Found in complexes with one another: AGTR1, IFNA5 [PMID 14734786].
- Found in complexes with one another: AGTR1, IFNA6 [PMID 14734786].
- Found in complexes with one another: AGTR1, IFNA7 [PMID 14734786].
- Found in complexes with one another: AGTR1, IFNA8 [PMID 14734786].
- Found in complexes with one another: AGTR1, IFNB1 [PMID 14734786].
- Found in complexes with one another: AGTR1, IFNG [PMID 14734786].
- Found in complexes with one another: AGTR1, IFNW1 [PMID 14734786].
- Found in complexes with one another: AGTR1, IGF1 [PMID 14734786].
- Found in complexes with one another: AGTR1, IGF2 [PMID 14734786].
- Found in complexes with one another: AGTR1, IHH [PMID 14734786].
- Found in complexes with one another: AGTR1, IL10 [PMID 14734786].
- Found in complexes with one another: AGTR1, IL11 [PMID 14734786].
- Found in complexes with one another: AGTR1, IL12A [PMID 14734786].
- Found in complexes with one another: AGTR1, IL12B [PMID 14734786].
- Found in complexes with one another: AGTR1, IL13 [PMID 14734786].
- Found in complexes with one another: AGTR1, IL15 [PMID 14734786].
- Found in complexes with one another: AGTR1, IL16 [PMID 14734786].
- Found in complexes with one another: AGTR1, IL17A [PMID 14734786].
- Found in complexes with one another: AGTR1, IL18 [PMID 14734786].
- Found in complexes with one another: AGTR1, IL1A [PMID 14734786].
- Found in complexes with one another: AGTR1, IL1B [PMID 14734786].
- Found in complexes with one another: AGTR1, IL3 [PMID 14734786].
- Found in complexes with one another: AGTR1, IL4 [PMID 14734786].
- Found in complexes with one another: AGTR1, IL5 [PMID 14734786].
- Found in complexes with one another: AGTR1, IL6 [PMID 14734786].
- Found in complexes with one another: AGTR1, IL7 [PMID 14734786].
- Found in complexes with one another: AGTR1, IL9 [PMID 14734786].
- Found in complexes with one another: AGTR1, INHA [PMID 14734786].
- Found in complexes with one another: AGTR1, INHBA [PMID 14734786].
- Found in complexes with one another: AGTR1, INHBB [PMID 14734786].
- Found in complexes with one another: AGTR1, INHBC [PMID 14734786].
- Found in complexes with one another: AGTR1, INHBE [PMID 14734786].
- Found in complexes with one another: AGTR1, INS [PMID 14734786].
- Found in complexes with one another: AGTR1, JAG1 [PMID 14734786].
- Found in complexes with one another: AGTR1, JAG2 [PMID 14734786].
- Found in complexes with one another: AGTR1, KITLG [PMID 14734786].
- Found in complexes with one another: AGTR1, KNG1 [PMID 14734786].
- Found in complexes with one another: AGTR1, LEP [PMID 14734786].
- Found in complexes with one another: AGTR1, LHB [PMID 14734786].
- Found in complexes with one another: AGTR1, LIF [PMID 14734786].
- Found in complexes with one another: AGTR1, LTA [PMID 14734786].
- Found in complexes with one another: AGTR1, MLN [PMID 14734786].
- Found in complexes with one another: AGTR1, MSTN [PMID 14734786].
- Found in complexes with one another: AGTR1, NDP [PMID 14734786].
- Found in complexes with one another: AGTR1, NGF [PMID 14734786].
- Found in complexes with one another: AGTR1, NODAL [PMID 14734786].
- Found in complexes with one another: AGTR1, NPPA [PMID 14734786].
- Found in complexes with one another: AGTR1, NPY [PMID 14734786].
- Found in complexes with one another: AGTR1, NRG1 [PMID 14734786].
- Found in complexes with one another: AGTR1, NRG2 [PMID 14734786].
- Found in complexes with one another: AGTR1, NRG3 [PMID 14734786].
- Found in complexes with one another: AGTR1, NRG4 [PMID 14734786].
- Found in complexes with one another: AGTR1, NTF3 [PMID 14734786].
- Found in complexes with one another: AGTR1, NTF4 [PMID 14734786].
- Found in complexes with one another: AGTR1, OXT [PMID 14734786].
- Found in complexes with one another: AGTR1, PDGFA [PMID 14734786].
- Found in complexes with one another: AGTR1, PDGFB [PMID 14734786].
- Found in complexes with one another: AGTR1, POMC [PMID 14734786].
- Found in complexes with one another: AGTR1, PPY [PMID 14734786].
- Found in complexes with one another: AGTR1, PRL [PMID 14734786].
- Found in complexes with one another: AGTR1, PRLH [PMID 14734786].
- Found in complexes with one another: AGTR1, PYY [PMID 14734786].
- Found in complexes with one another: AGTR1, SCT [PMID 14734786].
- Found in complexes with one another: AGTR1, SHH [PMID 14734786].
- Found in complexes with one another: AGTR1, SST [PMID 14734786].
- Found in complexes with one another: AGTR1, TAC1 [PMID 14734786].
- Found in complexes with one another: AGTR1, TAC3 [PMID 14734786].
- Found in complexes with one another: AGTR1, TGFA [PMID 14734786].
- Found in complexes with one another: AGTR1, TGFB1 [PMID 14734786].
- Found in complexes with one another: AGTR1, TGFB2 [PMID 14734786].
- Found in complexes with one another: AGTR1, TGFB3 [PMID 14734786].
- Found in complexes with one another: AGTR1, THPO [PMID 14734786].
- Found in complexes with one another: AGTR1, TNF [PMID 14734786].
- Found in complexes with one another: AGTR1, TNFSF10 [PMID 14734786].
- Found in complexes with one another: AGTR1, TRH [PMID 14734786].
- Found in complexes with one another: AGTR1, TSHB [PMID 14734786].
- Found in complexes with one another: AGTR1, TXLNA [PMID 14734786].
- Found in complexes with one another: AGTR1, VEGFA [PMID 14734786].
- Found in complexes with one another: AGTR1, VEGFB [PMID 14734786].
- Found in complexes with one another: AGTR1, VEGFC [PMID 14734786].
- Found in complexes with one another: AGTR1, VEGFD [PMID 14734786].
- Found in complexes with one another: AGTR1, VIP [PMID 14734786].
- Found in complexes with one another: AGTR1, WNT1 [PMID 14734786].
- Found in complexes with one another: AGTR1, WNT10A [PMID 14734786].
- Found in complexes with one another: AGTR1, WNT10B [PMID 14734786].
- Found in complexes with one another: AGTR1, WNT11 [PMID 14734786].
- Found in complexes with one another: AGTR1, WNT16 [PMID 14734786].
- Found in complexes with one another: AGTR1, WNT2 [PMID 14734786].
- Found in complexes with one another: AGTR1, WNT2B [PMID 14734786].
- Found in complexes with one another: AGTR1, WNT3 [PMID 14734786].
- Found in complexes with one another: AGTR1, WNT3A [PMID 14734786].
- Found in complexes with one another: AGTR1, WNT4 [PMID 14734786].
- Found in complexes with one another: AGTR1, WNT5A [PMID 14734786].
- Found in complexes with one another: AGTR1, WNT5B [PMID 14734786].
- Found in complexes with one another: AGTR1, WNT6 [PMID 14734786].
- Found in complexes with one another: AGTR1, WNT7A [PMID 14734786].
- Found in complexes with one another: AGTR1, WNT7B [PMID 14734786].
- Found in complexes with one another: AGTR1, WNT8A [PMID 14734786].
- Found in complexes with one another: AGTR1, WNT8B [PMID 14734786].
- Found in complexes with one another: AGTR1, WNT9A [PMID 14734786].
- Found in complexes with one another: AGTR1, WNT9B [PMID 14734786].
- Found in complexes with one another: AGTR2, GNAI1, GNB3, GNGT2 [PMID 14734786].
- Found in complexes with one another: AGTR2, GNAI2, GNB5 [PMID 14734786].
- Found in complexes with one another: AGT, AGTR2 [PMID 14734786].
- Found in complexes with one another: AGTR2, AREG [PMID 14734786].
- Found in complexes with one another: AGTR2, AVP [PMID 14734786].
- Found in complexes with one another: AGTR2, BDNF [PMID 14734786].
- Found in complexes with one another: AGTR2, BMP10 [PMID 14734786].
- Found in complexes with one another: AGTR2, BMP15 [PMID 14734786].
- Found in complexes with one another: AGTR2, BMP2 [PMID 14734786].
- Found in complexes with one another: AGTR2, BMP3 [PMID 14734786].
- Found in complexes with one another: AGTR2, BMP4 [PMID 14734786].
- Found in complexes with one another: AGTR2, BMP5 [PMID 14734786].
- Found in complexes with one another: AGTR2, BMP6 [PMID 14734786].
- Found in complexes with one another: AGTR2, BMP7 [PMID 14734786].
- Found in complexes with one another: AGTR2, BMP8B [PMID 14734786].
- Found in complexes with one another: AGTR2, BTC [PMID 14734786].
- Found in complexes with one another: AGTR2, CALCA [PMID 14734786].
- Found in complexes with one another: AGTR2, CALCB [PMID 14734786].
- Found in complexes with one another: AGTR2, CCK [PMID 14734786].
- Found in complexes with one another: AGTR2, CD40LG [PMID 14734786].
- Found in complexes with one another: AGTR2, CD80 [PMID 14734786].
- Found in complexes with one another: AGTR2, CD86 [PMID 14734786].
- Found in complexes with one another: AGTR2, CGA [PMID 14734786].
- Found in complexes with one another: AGTR2, CRH [PMID 14734786].
- Found in complexes with one another: AGTR2, CSF2 [PMID 14734786].
- Found in complexes with one another: AGTR2, CSF3 [PMID 14734786].
- Found in complexes with one another: AGTR2, CXCL8 [PMID 14734786].
- Found in complexes with one another: AGTR2, DBI [PMID 14734786].
- Found in complexes with one another: AGTR2, DHH [PMID 14734786].
- Found in complexes with one another: AGTR2, DLL1 [PMID 14734786].
- Found in complexes with one another: AGTR2, DLL3 [PMID 14734786].
- Found in complexes with one another: AGTR2, DLL4 [PMID 14734786].
- Found in complexes with one another: AGTR2, EDN1 [PMID 14734786].
- Found in complexes with one another: AGTR2, EDN2 [PMID 14734786].
- Found in complexes with one another: AGTR2, EDN3 [PMID 14734786].
- Found in complexes with one another: AGTR2, EGF [PMID 14734786].
- Found in complexes with one another: AGTR2, EPO [PMID 14734786].
- Found in complexes with one another: AGTR2, EREG [PMID 14734786].
- Found in complexes with one another: AGTR2, FASLG [PMID 14734786].
- Found in complexes with one another: AGTR2, FGF1 [PMID 14734786].
- Found in complexes with one another: AGTR2, FGF10 [PMID 14734786].
- Found in complexes with one another: AGTR2, FGF11 [PMID 14734786].
- Found in complexes with one another: AGTR2, FGF13 [PMID 14734786].
- Found in complexes with one another: AGTR2, FGF14 [PMID 14734786].
- Found in complexes with one another: AGTR2, FGF16 [PMID 14734786].
- Found in complexes with one another: AGTR2, FGF17 [PMID 14734786].
- Found in complexes with one another: AGTR2, FGF18 [PMID 14734786].
- Found in complexes with one another: AGTR2, FGF19 [PMID 14734786].
- Found in complexes with one another: AGTR2, FGF2 [PMID 14734786].
- Found in complexes with one another: AGTR2, FGF20 [PMID 14734786].
- Found in complexes with one another: AGTR2, FGF21 [PMID 14734786].
- Found in complexes with one another: AGTR2, FGF22 [PMID 14734786].
- Found in complexes with one another: AGTR2, FGF23 [PMID 14734786].
- Found in complexes with one another: AGTR2, FGF3 [PMID 14734786].
- Found in complexes with one another: AGTR2, FGF4 [PMID 14734786].
- Found in complexes with one another: AGTR2, FGF5 [PMID 14734786].
- Found in complexes with one another: AGTR2, FGF6 [PMID 14734786].
- Found in complexes with one another: AGTR2, FGF7 [PMID 14734786].
- Found in complexes with one another: AGTR2, FGF8 [PMID 14734786].
- Found in complexes with one another: AGTR2, FGF9 [PMID 14734786].
- Found in complexes with one another: AGTR2, FSHB [PMID 14734786].
- Found in complexes with one another: AGTR2, GAL [PMID 14734786].
- Found in complexes with one another: AGTR2, GAST [PMID 14734786].
- Found in complexes with one another: AGTR2, GCG [PMID 14734786].
- Found in complexes with one another: AGTR2, GDF10 [PMID 14734786].
- Found in complexes with one another: AGTR2, GDF11 [PMID 14734786].
- Found in complexes with one another: AGTR2, GDF2 [PMID 14734786].
- Found in complexes with one another: AGTR2, GDF3 [PMID 14734786].
- Found in complexes with one another: AGTR2, GDF5 [PMID 14734786].
- Found in complexes with one another: AGTR2, GDF6 [PMID 14734786].
- Found in complexes with one another: AGTR2, GDF7 [PMID 14734786].
- Found in complexes with one another: AGTR2, GDF9 [PMID 14734786].
- Found in complexes with one another: AGTR2, GDNF [PMID 14734786].
- Found in complexes with one another: AGTR2, GH1 [PMID 14734786].
- Found in complexes with one another: AGTR2, GHRH [PMID 14734786].
- Found in complexes with one another: AGTR2, GIP [PMID 14734786].
- Found in complexes with one another: AGTR2, GNRH1 [PMID 14734786].
- Found in complexes with one another: AGTR2, GRP [PMID 14734786].
- Found in complexes with one another: AGTR2, HBEGF [PMID 14734786].
- Found in complexes with one another: AGTR2, HGF [PMID 14734786].
- Found in complexes with one another: AGTR2, IFNA1 [PMID 14734786].
- Found in complexes with one another: AGTR2, IFNA10 [PMID 14734786].
- Found in complexes with one another: AGTR2, IFNA13 [PMID 14734786].
- Found in complexes with one another: AGTR2, IFNA14 [PMID 14734786].
- Found in complexes with one another: AGTR2, IFNA16 [PMID 14734786].
- Found in complexes with one another: AGTR2, IFNA17 [PMID 14734786].
- Found in complexes with one another: AGTR2, IFNA2 [PMID 14734786].
- Found in complexes with one another: AGTR2, IFNA21 [PMID 14734786].
- Found in complexes with one another: AGTR2, IFNA4 [PMID 14734786].
- Found in complexes with one another: AGTR2, IFNA5 [PMID 14734786].
- Found in complexes with one another: AGTR2, IFNA6 [PMID 14734786].
- Found in complexes with one another: AGTR2, IFNA7 [PMID 14734786].
- Found in complexes with one another: AGTR2, IFNA8 [PMID 14734786].
- Found in complexes with one another: AGTR2, IFNB1 [PMID 14734786].
- Found in complexes with one another: AGTR2, IFNG [PMID 14734786].
- Found in complexes with one another: AGTR2, IFNW1 [PMID 14734786].
- Found in complexes with one another: AGTR2, IGF1 [PMID 14734786].
- Found in complexes with one another: AGTR2, IGF2 [PMID 14734786].
- Found in complexes with one another: AGTR2, IHH [PMID 14734786].
- Found in complexes with one another: AGTR2, IL10 [PMID 14734786].
- Found in complexes with one another: AGTR2, IL11 [PMID 14734786].
- Found in complexes with one another: AGTR2, IL12A [PMID 14734786].
- Found in complexes with one another: AGTR2, IL12B [PMID 14734786].
- Found in complexes with one another: AGTR2, IL13 [PMID 14734786].
- Found in complexes with one another: AGTR2, IL15 [PMID 14734786].
- Found in complexes with one another: AGTR2, IL16 [PMID 14734786].
- Found in complexes with one another: AGTR2, IL17A [PMID 14734786].
- Found in complexes with one another: AGTR2, IL18 [PMID 14734786].
- Found in complexes with one another: AGTR2, IL1A [PMID 14734786].
- Found in complexes with one another: AGTR2, IL1B [PMID 14734786].
- Found in complexes with one another: AGTR2, IL3 [PMID 14734786].
- Found in complexes with one another: AGTR2, IL4 [PMID 14734786].
- Found in complexes with one another: AGTR2, IL5 [PMID 14734786].
- Found in complexes with one another: AGTR2, IL6 [PMID 14734786].
- Found in complexes with one another: AGTR2, IL7 [PMID 14734786].
- Found in complexes with one another: AGTR2, IL9 [PMID 14734786].
- Found in complexes with one another: AGTR2, INHA [PMID 14734786].
- Found in complexes with one another: AGTR2, INHBA [PMID 14734786].
- Found in complexes with one another: AGTR2, INHBB [PMID 14734786].
- Found in complexes with one another: AGTR2, INHBC [PMID 14734786].
- Found in complexes with one another: AGTR2, INHBE [PMID 14734786].
- Found in complexes with one another: AGTR2, INS [PMID 14734786].
- Found in complexes with one another: AGTR2, JAG1 [PMID 14734786].
- Found in complexes with one another: AGTR2, JAG2 [PMID 14734786].
- Found in complexes with one another: AGTR2, KITLG [PMID 14734786].
- Found in complexes with one another: AGTR2, KNG1 [PMID 14734786].
- Found in complexes with one another: AGTR2, LEP [PMID 14734786].